D-Arginine and D-ornithine metabolism

ModelSEED model template for fungi. Each reaction is followed by the functional roles that bring it into a model.

L-Arginine <=> D-Arginine (rxn00406; conditional)
H2O + D-Arginine <=> Urea + D-Ornithine (rxn01779; conditional)
H2O + O2 + D-Ornithine <=> NH3 + H2O2 + 2-Oxo-5-aminovalerate (rxn01778; conditional)
Ornithine <=> D-Ornithine (rxn00472; conditional)
D-Ornithine <=> 2,4-Diaminopentanoate (rxn01780; conditional)
  requires: D-ornithine 4,5-aminomutase (EC 5.4.3.5)
H2O + NAD + 2,4-Diaminopentanoate <=> NADH + NH3 + H+ + 2-Amino-4-oxopentanoate (rxn02930; conditional)
H2O + NADP + 2,4-Diaminopentanoate <=> NADPH + NH3 + H+ + 2-Amino-4-oxopentanoate (rxn02931; conditional)
H2O + O2 + D-Arginine <=> NH3 + H2O2 + 2-Oxo-5-guanidinopentanoate (rxn02091; conditional)
D-Ornithine + 2-Oxo acid <=> 2-Oxo-5-aminovalerate + D-Amino acid (rxn06168; conditional)
  requires: D-amino-acid transaminase (EC 2.6.1.21)
D-Arginine + 2-Oxo acid <=> 2-Oxo-5-guanidinopentanoate + D-Amino acid (rxn06281; conditional)
  requires: D-amino-acid transaminase (EC 2.6.1.21)